# SDF4
Type: protein
Organism: Homo sapiens
Identifier: Q9BRK5
Protein name: 45 kDa calcium-binding protein

Curated causal relations that act on it:
FAM20C (Extracellular serine/threonine protein kinase FAM20C) up-regulates the activity of SDF4 by phosphorylation.
  Evidence (PMID 32422653; Homo sapiens): Together, these results indicate that Fam20C kinase activity drives the sorting and secretion of the Cab45 dependent client LyzC. We show that Fam20C phosphorylates Cab45 on distinct residues and thereby decreases Cab45 retention in the TGN.